GDH2 (SGD:S000002374)
Organism: Saccharomyces cerevisiae S288C
Type: Gene Ontology causal activity model

Annotated activities:
- GDH2 has L-glutamate dehydrogenase (NAD+) activity [mutant phenotype: PMID 1975578]
- GDH2 acts in L-glutamate catabolic process [mutant phenotype: PMID 1975578]
Other statements:
- GDH2 (located in mitochondrion) [high throughput direct assay: PMID 16823961]